# CCNC
Organism: Homo sapiens
Identifier: P24863
Protein name: Cyclin-C

Regulation collected from pathway and interaction resources:
1. CDK8 (Cyclin-dependent kinase 8) activates CCNC [DIP, HINT, HPRD, IntAct, Lit-BM-17, PhosphoPoint, Wang; PMID 20098423, 25344755, 26502155, 11416138, 15328539, 19047373, 19914168, 21806996, 23630251, 23746844, 26416749, 26496610, 26796641, 26985305, 27326329, 27326333, 27490956, 28802632, 29568061, 29997244, 31988137, 32024684, 32599324, 32707033, 33961781, 7568034, 25416956, 10353252, 10882111, 23602568, 26186194, 9150135]
2. CDK3 (Cyclin-dependent kinase 3) acts on CCNC [HINT, HPRD, HuRI, IntAct, PhosphoPoint; PMID 15084261, 25344755, 32296183]
3. ATM (Serine-protein kinase ATM) acts on CCNC [SPIKE; PMID 17525332]
4. ATR (Serine/threonine-protein kinase ATR) acts on CCNC [SPIKE; PMID 18077418]
5. MAML1 (Mastermind-like protein 1) activates CCNC [SIGNOR; PMID 15546612]
6. CREB1 (Cyclic AMP-responsive element-binding protein 1) induces transcription of CCNC [Pavlidis2021; PMID 19683536]
7. STOX1 (Storkhead-box protein 1) represses transcription of CCNC [GOA; PMID 22253775]
8. YBX1 (Y-box-binding protein 1) represses transcription of CCNC [TRRUST, DoRothEA confidence D; PMID 20596676]
9. Binding partners, no direction known: KRT31 [HuRI, IntAct; PMID 25416956, 32296183]; LCN2 [HINT, HuRI, IntAct; PMID 33961781, 32296183]; MED10 [HINT, SPIKE; PMID 15175163, 17404243, 33961781, 35271311, 17145710]; MED13 [HINT, SPIKE; PMID 19047373, 33961781, 17290221]; MED19 [HINT, SPIKE; PMID 15175163, 33961781, 35271311, 17145710]; MED29 [HINT, SPIKE; PMID 15175163, 33961781, 35271311, 17145710]; NDUFV2 [HINT, HuRI, IntAct; PMID 33961781, 32296183, 32814053]; PBXIP1 [HINT, IntAct; PMID 33961781, 25416956]

Intercellular roles and location: intracellular, transmembrane
NetPath pathways: Notch